halima-5(6),13-dien-15-yl-diphosphate lyase (cyclizing)
KEGG reaction R09715

[Equation]
Geranylgeranyl diphosphate <=> Tuberculosinyl diphosphate

[Compounds]
  Geranylgeranyl diphosphate (C00353, C20H36O7P2)
  Tuberculosinyl diphosphate (C19836, C20H36O7P2)

[Substrate-product pairs]
  Geranylgeranyl diphosphate / Tuberculosinyl diphosphate (RC02624)

[Enzymes]
  halimadienyl-diphosphate synthase (EC 5.5.1.16)

[Cross-references]
  RHEA: 25624
